D-gulosides conversion to D-glucosides

Organisms with evidence: Escherichia coli str. K-12 substr. MG1655
Source: MetaCyc

Identifier: PWY0-1602
Pathway class: Sugar Degradation
Expected taxonomic range: Bacteria

Reactions in order:
1. a D-guloside + NAD+ => a 3-dehydro-D-guloside + NADH + H+ (EC 1.1.1.-; RXN-20680)
   enzyme: D-guloside 3-dehydrogenase [Escherichia coli], encoded by ycjQ (b1313); located in cytosol
2. a 3-dehydro-D-guloside <=> a 3-dehydro-D-glucoside (RXN-20681)
   enzyme: 3-dehydro-D-guloside 4-epimerase [Escherichia coli], encoded by ycjR (b1314); located in cytosol
3. a 3-dehydro-D-glucoside + NADH + H+ => a D-glucoside + NAD+ (EC 1.1.1.-; RXN-20682)
   enzyme: D-glucoside 3-dehydrogenase [Escherichia coli], encoded by ycjS (b1315)

Genes (3): ycjQ, ycjR, ycjS
